Transport reactions in Geobacillus icigianus (part 1 of 2)
Subsystem of Kulyashov2020 - Genome-Scale Metabolic Model for Geobacillus icigianus (BioModels BIOMD0000001091), a genome-scale metabolic model of Geobacillus icigianus. It holds 145 reactions and 179 genes.
The model assigns no subsystems; reactions are grouped by the KEGG pathway of their KEGG reaction, so a group may be only a fragment of its pathway.

1. Transport of dicarboxylates, extracellular
   Fumarate [extracellular space] + H+ [extracellular space] <=> Fumarate [cytosol] + H+ [cytosol]
   Genes: EP10_04450 or EP10_04440

2. nitrite transport in via proton symport, reversible
   H+ [extracellular space] + Nitrite [extracellular space] <=> H+ [cytosol] + Nitrite [cytosol]
   Genes: EP10_06020

3. Nitrate reductase (Menaquinol-8) (periplasm)
   2 H+ [cytosol] + Menaquinol 8 [cytosol] + Nitrate [cytosol] <=> H2O [cytosol] + 2 H+ [extracellular space] + Menaquinone 8 [cytosol] + Nitrite [cytosol]
   Genes: EP10_11025 and EP10_11020 and EP10_11030

4. hydrogenase (ubiquinone-8: 2 protons) (periplasm), EC 1.18.99.1
   H2 [cytosol] + 2 H+ [cytosol] + Ubiquinone-8 [cytosol] => 2 H+ [extracellular space] + Ubiquinol-8 [cytosol]
   Genes: KFX35358.1 and KFX35889.1 and EP10_02510 and EP10_04365

5. Transport of succinate, extracellular
   H+ [extracellular space] + Succinate [extracellular space] <=> H+ [cytosol] + Succinate [cytosol]
   Genes: EP10_04450 or EP10_04440

6. L-methionine R-oxide transport via ABC system
   ATP [cytosol] + H2O [cytosol] + L-methionine R-oxide [extracellular space] => ADP [cytosol] + H+ [cytosol] + L-methionine R-oxide [cytosol] + Phosphate [cytosol]
   Genes: EP10_02795 and EP10_03825 and KFX35521.1 and EP10_03820 and EP10_02790

7. Lead (Pb+2) ABC transporter
   ATP [cytosol] + Pb [cytosol] + H2O [cytosol] => ADP [cytosol] + Pb [extracellular space] + H+ [cytosol] + Phosphate [cytosol]
   Genes: EP10_08115

8. arsenobetaine transport in via proton symport
   ARSENOBETAINE [extracellular space] + H+ [extracellular space] <=> ARSENOBETAINE [cytosol] + H+ [cytosol]
   Genes: EP10_17435

9. oligopeptide-transporting ATPase, EC 3.6.3.23
   L-alanylglycine [extracellular space] + ATP [cytosol] + H2O [cytosol] => L-alanylglycine [cytosol] + ADP [cytosol] + H+ [cytosol] + Phosphate [cytosol]
   Genes: (EP10_05085 and EP10_11365) or (EP10_05095 and EP10_11375) or EP10_05090 or (EP10_11380 and EP10_05110)

10. Dipeptide transport via ABC system (ala-thr)
   ATP [cytosol] + ala-L-Thr-L [extracellular space] + H2O [cytosol] => ADP [cytosol] + ala-L-Thr-L [cytosol] + H+ [cytosol] + Phosphate [cytosol]
   Genes: (EP10_11365 and EP10_05085) or (EP10_05095 and EP10_11375) or EP10_05090 or (EP10_11380 and EP10_05110)

11. phosphate ABC transporter permease protein
   H+ [cytosol] + PPi [cytosol] => H+ [extracellular space] + PPi [extracellular space]
   Genes: EP10_04575

12. Dipeptide transport via ABC system (ala-glu)
   ATP [cytosol] + ala-L-glu-L [extracellular space] + H2O [cytosol] => ADP [cytosol] + ala-L-glu-L [cytosol] + H+ [cytosol] + Phosphate [cytosol]
   Genes: (EP10_05085 and EP10_11365) or (EP10_05095 and EP10_11375) or EP10_05090 or (EP10_11380 and EP10_05110)

13. salicin transport via PEP:Pyr PTS
   Phosphoenolpyruvate [cytosol] + Salicin [extracellular space] <=> Pyruvate [cytosol] + Salicin-6P [cytosol]
   Genes: EP10_00315

14. D-glucosamine transport via PEP:Pyr PTS
   GLUM [extracellular space] + Phosphoenolpyruvate [cytosol] <=> D-Glucosamine phosphate [cytosol] + Pyruvate [cytosol]
   Genes: EP10_00315

15. D-fructose transport via PEP:Pyr PTS
   D-Fructose [extracellular space] + Phosphoenolpyruvate [cytosol] <=> D-fructose-1-phosphate [cytosol] + Pyruvate [cytosol]
   Genes: EP10_00315 and EP10_10975

16. mannitol transport via PEP:Pyr PTS
   D-Mannitol [extracellular space] + Phosphoenolpyruvate [cytosol] <=> D-mannitol-1-phosphate [cytosol] + Pyruvate [cytosol]
   Genes: EP10_06230 and EP10_06240 and EP10_00315

17. maltose transport via PEP:Pyr PTS
   Maltose [extracellular space] + Phosphoenolpyruvate [cytosol] <=> maltose-6-phosphate [cytosol] + Pyruvate [cytosol]
   Genes: EP10_00315

18. sucrose transport via PEP:Pyr PTS
   Phosphoenolpyruvate [cytosol] + Sucrose [extracellular space] <=> Pyruvate [cytosol] + 6-Phosphosucrose [cytosol]
   Genes: EP10_00315

19. Galactitol transport via PEP:Pyr PTS
   Dulcose [extracellular space] + Phosphoenolpyruvate [cytosol] <=> Galactitol 1-phosphate [cytosol] + Pyruvate [cytosol]
   Genes: EP10_00315

20. N-Acetyl-D-glucosamine transport via PEP:Pyr PTS
   N-Acetyl-D-glucosamine [extracellular space] + Phosphoenolpyruvate [cytosol] <=> N-Acetyl-D-glucosamine 6-phosphate [cytosol] + Pyruvate [cytosol]
   Genes: EP10_00315

21. arbutin transport via PEP:Pyr PTS
   Ursin [extracellular space] + Phosphoenolpyruvate [cytosol] <=> Arbutin-6P [cytosol] + Pyruvate [cytosol]
   Genes: EP10_00315

22. D-sorbitol transport via PEP:Pyr PTS (periplasm)
   Phosphoenolpyruvate [cytosol] + Sorbitol [extracellular space] <=> Pyruvate [cytosol] + Sorbitol 6-phosphate [cytosol]
   Genes: EP10_00315

23. D-mannose transport via PEP:Pyr PTS
   D-Mannose [extracellular space] + Phosphoenolpyruvate [cytosol] <=> D-mannose-6-phosphate [cytosol] + Pyruvate [cytosol]
   Genes: EP10_02165 and EP10_00315 and EP10_02160

24. D-glucose transport via PEP:Pyr PTS
   D-Glucose [extracellular space] + Phosphoenolpyruvate [cytosol] <=> D-glucose-6-phosphate [cytosol] + Pyruvate [cytosol]
   Genes: EP10_00305 or (EP10_00315 and EP10_00305)

25. trehalose transport via PEP:Pyr PTS, EC 2.7.1.69
   Phosphoenolpyruvate [cytosol] + TRHL [extracellular space] <=> Pyruvate [cytosol] + Trehalose 6-phosphate [cytosol]
   Genes: EP10_00315 and EP10_08200

26. cellobiose transport via PEP:Pyr PTS
   CELB [extracellular space] + Phosphoenolpyruvate [cytosol] <=> cellobiose 6-phoshate [cytosol] + Pyruvate [cytosol]
   Genes: (EP10_17640 and EP10_06245) or EP10_17625

27. Na+/Proline-L symporter
   Na+ [extracellular space] + L-Proline [extracellular space] <=> Na+ [cytosol] + L-Proline [cytosol]
   Genes: EP10_04095 and EP10_09225

28. Cadmium-translocating P-type ATPase, EC 3.6.3.3, 3.6.3.46
   ATP [cytosol] + Cd2+ [cytosol] + H2O [cytosol] => ADP [cytosol] + Cd2+ [extracellular space] + H+ [cytosol] + Phosphate [cytosol]
   Genes: EP10_08115

29. cadminum transport out via antiport
   Cd2+ [cytosol] + H+ [extracellular space] + K+ [extracellular space] <=> Cd2+ [extracellular space] + H+ [cytosol] + K+ [cytosol]
   Genes: EP10_12410

30. ABC-5-RXN.cp, EC 3.6.3.33
   ATP [cytosol] + Cbl [extracellular space] + H2O [cytosol] => ADP [cytosol] + Cbl [cytosol] + H+ [cytosol] + Phosphate [cytosol]
   Genes: EP10_04595 and EP10_12030 and EP10_12040 and EP10_12035

31. ATP phosphohydrolase (glycerol-3-phosphate-importing), EC 3.6.3.20
   ATP [cytosol] + Glycerol-3-phosphate [extracellular space] + H2O [cytosol] => ADP [cytosol] + Glycerol-3-phosphate [cytosol] + H+ [cytosol] + Phosphate [cytosol]
   Genes: (EP10_12930 and EP10_07035) or (EP10_13400 and EP10_07020) or (EP10_13405 and EP10_07025) or (EP10_07030 and EP10_12935)

32. TRANS-RXNBWI-115401.ce.maizeexp.OH
   H2O [cytosol] => H2O [extracellular space]

33. menauinol oxidase (7:2 protons)
   mql7 [cytosol] + 4 H+ [cytosol] + 0.5 O2 [cytosol] => H2O [cytosol] + 4 H+ [extracellular space] + Menaquinone 7 [cytosol]
   Genes: EP10_01320 and EP10_01325 and EP10_01335 and EP10_01330

34. cytochrome-c reductase (menaquinol 7: 3 protons), EC 1.10.2.2
   mql7 [cytosol] + 2 Cytochrome c3+ [cytosol] + H+ [cytosol] <=> 2 Cytochrome c2+ [cytosol] + 3 H+ [extracellular space] + Menaquinone 7 [cytosol]
   Genes: EP10_13630 and EP10_13620 and EP10_13625

35. cytochrome-c oxidase (H+/e- = 2), EC 1.9.3.1
   2 Cytochrome c2+ [cytosol] + 6 H+ [cytosol] + 0.5 O2 [cytosol] <=> 2 Cytochrome c3+ [cytosol] + H2O [cytosol] + 4 H+ [extracellular space]
   Genes: EP10_14440 and EP10_14435 and EP10_14430 and EP10_14445

36. nonpolar-amino-acid-transporting ATPase, EC 3.6.3.22
   ATP [cytosol] + H2O [cytosol] + L-Leucine [extracellular space] => ADP [cytosol] + H+ [cytosol] + L-Leucine [cytosol] + Phosphate [cytosol]
   Genes: (EP10_09995 and EP10_04745) or (EP10_04765 and EP10_15690 and EP10_10015) or (EP10_04755 and EP10_10005) or (EP10_04750 and EP10_10000) or (EP10_10010 and EP10_04760)

37. TRANS-RXNBWI-115637.ce.maizeexp.LEU
   H+ [extracellular space] + L-Leucine [extracellular space] <=> H+ [cytosol] + L-Leucine [cytosol]
   Genes: EP10_02110

38. oligopeptide-transporting ATPase, EC 3.6.3.23
   ATP [cytosol] + Cys-Gly [extracellular space] + H2O [cytosol] => ADP [cytosol] + Cys-Gly [cytosol] + H+ [cytosol] + Phosphate [cytosol]
   Genes: (EP10_05085 and EP10_11365) or (EP10_05095 and EP10_11375) or EP10_05090 or (EP10_11380 and EP10_05110)

39. TRANS-RXN-173.ce
   NH3 [extracellular space] <=> NH3 [cytosol]
   Genes: KFX31250.1 and EP10_16510

40. arginine/ornithine antiporter (periplasm)
   L-Arginine [extracellular space] + Ornithine [cytosol] <=> L-Arginine [cytosol] + Ornithine [extracellular space]
   Genes: EP10_00170

41. TRANS-RXNBWI-115637.ce.maizeexp.ARG
   L-Arginine [extracellular space] + H+ [extracellular space] <=> L-Arginine [cytosol] + H+ [cytosol]
   Genes: EP10_18680

42. hexanesulfonate transport via ABC system
   ATP [cytosol] + hexanesulfonate [extracellular space] + H2O [cytosol] => ADP [cytosol] + hexanesulfonate [cytosol] + H+ [cytosol] + Phosphate [cytosol]
   Genes: EP10_09745 and EP10_09740 and EP10_09750

43. iron (II) transport via ABC system
   ATP [cytosol] + Fe2+ [extracellular space] + H2O [cytosol] => ADP [cytosol] + Fe2+ [cytosol] + H+ [cytosol] + Phosphate [cytosol]
   Genes: EP10_16565 and EP10_16570 and EP10_13080

44. RXN0-1683.ce.maizeexp.GLYCEROL
   Glycerol [cytosol] <=> Glycerol [extracellular space]
   Genes: EP10_13390

45. oligopeptide-transporting ATPase, EC 3.6.3.23
   ATP [cytosol] + Gly-Met [extracellular space] + H2O [cytosol] => ADP [cytosol] + Gly-Met [cytosol] + H+ [cytosol] + Phosphate [cytosol]
   Genes: (EP10_11365 and EP10_05085) or (EP10_05095 and EP10_11375) or EP10_05090 or (EP10_11380 and EP10_05110)

46. phosphate-transporting ATPase, EC 3.6.3.27, 7.3.2.1
   ATP [cytosol] + H2O [cytosol] + Phosphate [extracellular space] <=> ADP [cytosol] + H+ [cytosol] + 2 Phosphate [cytosol]
   Genes: EP10_05610 and EP10_05580 and EP10_09195 and EP10_09185 and EP10_09190 and EP10_05575 and EP10_05570

47. Proline-specific permease
   GABA [extracellular space] + H+ [extracellular space] <=> GABA [cytosol] + H+ [cytosol]
   Genes: EP10_15960

48. nonpolar-amino-acid-transporting ATPase, EC 3.6.3.22
   ATP [cytosol] + H2O [cytosol] + L-Methionine [extracellular space] => ADP [cytosol] + H+ [cytosol] + L-Methionine [cytosol] + Phosphate [cytosol]
   Genes: EP10_02795 and EP10_03825 and KFX35521.1 and EP10_03820 and EP10_02790

49. cytochrome oxidase bo3 (ubiquinol-8: 2.5 protons)
   2.5 H+ [cytosol] + 0.5 O2 [cytosol] + Ubiquinol-8 [cytosol] => H2O [cytosol] + 2.5 H+ [extracellular space] + Ubiquinone-8 [cytosol]
   Genes: KFX36443.1 or (EP10_04360 and KFX35358.1 and KFX35357.1 and EP10_04365 and EP10_02515 and KFX35889.1 and EP10_02510) or EP10_09670

50. Choline ABC transport
   ATP [cytosol] + Choline sulfate [extracellular space] + H2O [cytosol] => ADP [cytosol] + Choline sulfate [cytosol] + H+ [cytosol] + Phosphate [cytosol]
   Genes: EP10_19030

51. choline transport via ABC system
   ATP [cytosol] + Choline [extracellular space] + H2O [cytosol] => ADP [cytosol] + Choline [cytosol] + H+ [cytosol] + Phosphate [cytosol]
   Genes: EP10_19030

52. oligopeptide-transporting ATPase, EC 3.6.3.23
   ATP [cytosol] + ala-L-asp-L [extracellular space] + H2O [cytosol] => ADP [cytosol] + ala-L-asp-L [cytosol] + H+ [cytosol] + Phosphate [cytosol]
   Genes: (EP10_05085 and EP10_11365) or (EP10_05095 and EP10_11375) or EP10_05090 or (EP10_11380 and EP10_05110)

53. TRANS-RXNBWI-115637.ce.maizeexp.ILE
   H+ [extracellular space] + L-Isoleucine [extracellular space] <=> H+ [cytosol] + L-Isoleucine [cytosol]
   Genes: EP10_02110

54. ethanesulfonate transport via ABC system
   ATP [cytosol] + ethanesulfonate [extracellular space] + H2O [cytosol] => ADP [cytosol] + ethanesulfonate [cytosol] + H+ [cytosol] + Phosphate [cytosol]
   Genes: EP10_09745 and EP10_09740 and EP10_09750

55. ATP phosphohydrolase (taurine-importing), EC 3.6.3.36
   ATP [cytosol] + H2O [cytosol] + Taurine [extracellular space] => ADP [cytosol] + H+ [cytosol] + Phosphate [cytosol] + Taurine [cytosol]
   Genes: EP10_09745 and EP10_09740 and EP10_09750

56. Gly-Phe ABC transporters, EC 3.A.1.5.-
   ATP [cytosol] + Gly-Phe [extracellular space] + H2O [cytosol] => ADP [cytosol] + Gly-Phe [cytosol] + H+ [cytosol] + Phosphate [cytosol]
   Genes: (EP10_05085 and EP10_11365) or (EP10_05095 and EP10_11375) or EP10_05090 or (EP10_11380 and EP10_05110)

57. spermidine transport via ABC system, EC 3.6.3.31
   ATP [cytosol] + H2O [cytosol] + Spermidine [extracellular space] => ADP [cytosol] + H+ [cytosol] + Phosphate [cytosol] + Spermidine [cytosol]
   Genes: EP10_06585 and EP10_06580 and EP10_06575 and EP10_11505 and EP10_06570

58. ferrichrome transport via ABC system
   ATP [cytosol] + Ferrichrome [extracellular space] + H2O [cytosol] => ADP [cytosol] + Ferrichrome [cytosol] + H+ [cytosol] + Phosphate [cytosol]
   Genes: EP10_18700

59. D-methionine transport via ABC system
   ATP [cytosol] + H2O [cytosol] + D-Methionine [extracellular space] => ADP [cytosol] + H+ [cytosol] + D-Methionine [cytosol] + Phosphate [cytosol]
   Genes: EP10_02795 and EP10_03825 and KFX35521.1 and EP10_03820 and EP10_02790

60. TRANS-RXNBWI-115637.ce.maizeexp.L-ASPARTATE
   L-Aspartate [extracellular space] + H+ [extracellular space] <=> L-Aspartate [cytosol] + H+ [cytosol]
   Genes: EP10_06710

61. Gly-Cys ABC transporters, EC 3.A.1.5.-
   ATP [cytosol] + Gly-Cys [extracellular space] + H2O [cytosol] => ADP [cytosol] + Gly-Cys [cytosol] + H+ [cytosol] + Phosphate [cytosol]
   Genes: (EP10_11365 and EP10_05085) or (EP10_05095 and EP10_11375) or EP10_05090 or (EP10_11380 and EP10_05110)

62. putrescine transport via ABC system, EC 3.6.3.31
   ATP [cytosol] + H2O [cytosol] + Putrescine [extracellular space] => ADP [cytosol] + H+ [cytosol] + Phosphate [cytosol] + Putrescine [cytosol]
   Genes: EP10_06585 and EP10_06580 and EP10_06575 and EP10_11505 and EP10_06570

63. TRANS-RXN-206.ce
   H+ [extracellular space] + XAN [extracellular space] <=> H+ [cytosol] + XAN [cytosol]
   Genes: EP10_12705 and KFX32422.1

64. NADH dehydrogenase (ubiquinone-8 & 3.5 protons), EC 1.6.5.3
   4.5 H+ [cytosol] + NADH [cytosol] + Ubiquinone-8 [cytosol] <=> 3.5 H+ [extracellular space] + NAD [cytosol] + Ubiquinol-8 [cytosol]
   Genes: EP10_10165 and EP10_10120 and EP10_10155 and EP10_10130 and EP10_10125 and EP10_10145 and EP10_10150 and EP10_10140 and EP10_10115 and EP10_10160 and EP10_10135

65. oligopeptide-transporting ATPase, EC 3.6.3.23
   ATP [cytosol] + Gly-Gln [extracellular space] + H2O [cytosol] => ADP [cytosol] + Gly-Gln [cytosol] + H+ [cytosol] + Phosphate [cytosol]
   Genes: (EP10_05085 and EP10_11365) or (EP10_05095 and EP10_11375) or EP10_05090 or (EP10_11380 and EP10_05110)

66. allantoin transport in via proton symport
   Allantoin [extracellular space] + H+ [extracellular space] <=> Allantoin [cytosol] + H+ [cytosol]
   Genes: KFX34703.1

67. riboflavin transport in via proton symport
   H+ [extracellular space] + Riboflavin [extracellular space] <=> H+ [cytosol] + Riboflavin [cytosol]
   Genes: EP10_11330

68. 3-phenylpropionate transport via proton symport, reversible (periplasm)
   H+ [extracellular space] + Phenylpropanoate [extracellular space] <=> H+ [cytosol] + Phenylpropanoate [cytosol]
   Genes: EP10_09025

69. L-arabinose transport via ABC system, EC 3.6.3.17
   L-Arabinose [extracellular space] + ATP [cytosol] + H2O [cytosol] => ADP [cytosol] + L-Arabinose [cytosol] + H+ [cytosol] + Phosphate [cytosol]
   Genes: (EP10_02225 and EP10_02220) or EP10_04230

70. ATP phosphohydrolase (disaccharide-importing), EC 3.6.3.18
   ATP [cytosol] + H2O [cytosol] + Amylotriose [extracellular space] => ADP [cytosol] + H+ [cytosol] + Amylotriose [cytosol] + Phosphate [cytosol]
   Genes: EP10_03935 and EP10_07875 and EP10_07865 and EP10_04230 and EP10_03940 and EP10_07870

71. iron (III) dicitrate transport via ABC system
   ATP [cytosol] + 2 Citrate [extracellular space] + fe3 [extracellular space] + H2O [cytosol] => ADP [cytosol] + 2 Citrate [cytosol] + fe3 [cytosol] + H+ [cytosol] + Phosphate [cytosol]
   Genes: EP10_01165